6-phosphofructo-2-kinase/fructose-2,6-biphosphatase 1 (gene PFKFB1, UniProt P49872, BMDBP00140)

Organism: Bos taurus
Type: enzyme
EC: 2.7.1.105, 3.1.3.46
General function: Carbohydrate transport and metabolism
Specific function: Synthesis and degradation of fructose 2,6-bisphosphate.

Associated metabolites
Fructose 6-phosphate; D-Fructose 2,6-bisphosphate; ADP; Phosphate

Pathways
Fructose and Mannose Degradation (SMP0087197)